Serine/threonine-protein kinase 36 (gene STK36, UniProt Q9NRP7, HMDBP08819, locus 2q35); also called Fused homolog

Organism: Homo sapiens
EC: 2.7.11.1
Location: Nucleus; Cytoplasm
General function: Involved in binding
Specific function: Serine/threonine protein kinase required for postnatal development, possibly by regulating the homeostasis of cerebral spinal fluid or ciliary function. Controls the activity of the transcriptional regulators GLI1, GLI2 and GLI3 by opposing the effect of SUFU and promoting their nuclear localization. GLI2 requires an additional function of STK36 to become transcriptionally active, but the enzyme does not need to possess an active kinase catalytic site for this to occur
Domains: Pkinase (PF00069)

Associated metabolites
Magnesium; Adenosine triphosphate; ADP

Gene Ontology
Function: catalytic activity; protein serine/threonine kinase activity; protein kinase activity; binding; purine nucleoside binding; adenyl nucleotide binding; nucleoside binding; adenyl ribonucleotide binding; kinase activity; atp binding; transferase activity, transferring phosphorus-containing groups; transferase activity
Process: phosphate metabolic process; cellular metabolic process; protein amino acid phosphorylation; metabolic process; phosphorus metabolic process; phosphorylation

References
PMID 14702039, PMID 15815621, PMID 15489334, PMID 17974005, PMID 17344846, PMID 10574462, PMID 10806483